superpathway of L-methionine salvage and degradation

Source: MetaCyc pathway diagram

Processes:
1. L-cystathionine => H+ + cys + (2Z)-2-aminobut-2-enoate
   catalysed by: cystathionine γ-lyase (needs or is activated by PLP) (inhibited by N-ethylmaleimide, N-propargylglycine, Cu2+, trifluoroalanine, p-chloromercuribenzoate, Hg2+, 2-iodosobenzoate, Cd2+)
2. (2Z)-2-aminobut-2-enoate => 2-iminobutanoate
3. 2-iminobutanoate + H+ + H2O => ammonium + 2-oxobutanoate
   catalysed by: RidA
4. 2-oxobutanoate + coenzyme A + NAD+ => CO2 + NADH + propanoyl-CoA
   catalysed by: branched-chain α-keto acid dehydrogenase complex (branched-chain α-keto acid dehydrogenase complex E2 component subunit, dihydrolipoyl dehydrogenase monomer, branched-chain α-keto acid dehydrogenase E1 component α subunit, branched-chain α-keto acid dehydrogenase E1 component β subunit)
5. ATP + hydrogencarbonate + propanoyl-CoA <=> H+ + (S)-methylmalonyl-CoA + phosphate + ADP
   catalysed by: propionyl-CoA carboxylase (PccB, PccA); acyl CoA carboxylase (AccC, AccB, PccB); propionyl-CoA carboxylase (propionyl-CoA carboxylase α subunit, propionyl-CoA carboxylase β subunit); PccB; propionyl-CoA carboxylase (Propionyl-CoA carboxylase alpha chain, mitochondrial, Propionyl-CoA carboxylase beta chain, mitochondrial); propionyl-CoA carboxylase [mitochondrial matrix] (inhibited by Na+ [mitochondrial matrix], K+ [mitochondrial matrix]); acyl CoA carboxylase holoenzyme (acyl CoA carboxylase biotin carboxylase subunit, acyl CoA carboxylase biotin carboxyl carrier protein subunit, acyl CoA carboxylase carboxyltransferase subunit) (needs or is activated by biotin) (inhibited by malonyl-CoA, succinyl-CoA, coenzyme A)
6. (S)-methylmalonyl-CoA <=> (R)-methylmalonyl-CoA
   catalysed by: methylmalonyl CoA epimerase; DL-methylmalonyl-CoA racemase (needs or is activated by Co2+, succinyl-CoA, Fe2+, Mn2+) (inhibited by octanoyl-CoA, Cu2+, Cd2+, butanoyl-CoA, propanoyl-CoA, acetyl-CoA, coenzyme A, malonyl-CoA, glutaryl-CoA, Zn2+, EDTA); methylmalonyl-CoA epimerase; methylmalonyl-CoA epimerase [mitochondrial matrix]; Epi
7. (R)-methylmalonyl-CoA <=> succinyl-CoA
   catalysed by: methylmalonyl-CoA mutase [mitochondrion]; methylmalonyl-CoA mutase; ScpA (needs or is activated by adenosylcobalamin) (inhibited by Mn2+, Zn2+); methylmalonyl-CoA mutase (MutA, MutB); MCM; McmA; methylmalonyl-CoA mutase (methylmalonyl-CoA mutase β subunit, methylmalonyl-CoA mutase α subunit); methylmalonyl-CoA mutase (methylmalonyl-CoA mutase small subunit, methylmalonyl-CoA mutase large subunit)
8. O2 + cys => H+ + 3-sulfinoalanine
   catalysed by: cysteine dioxygenase (needs or is activated by Fe2+) (inhibited by EDTA, o-phenanthroline, L-homocysteine); cysteine dioxygenase
9. 3-sulfinoalanine + 2-oxoglutarate => glu + 3-sulfinopyruvate
   catalysed by: aspartate transaminase [multifunctional]; aspartate aminotransferase 1
10. H2O + 3-sulfinopyruvate => sulfite + pyruvate + H+
11. sulfite + H2O + O2 => sulfate + hydrogen peroxide
   catalysed by: sulfite oxidase
12. SAH + H2O <=> adenosine + L-homocysteine
   catalysed by: S-adenosylhomocysteine hydrolase (inhibited by adenosine, L-homocysteine, p-hydroxymercuribenzoate, inosine, N-ethylmaleimide); S-adenosylhomocysteine hydrolase (inhibited by L-homocysteine)
13. L-cystathionine + H2O <=> ser + L-homocysteine
   catalysed by: cystathionine β-synthase (needs or is activated by hydroxylamine, PLP); cystathionine β-synthase (needs or is activated by heme c, PLP, SAM); Cys4; CysK
14. L-homocysteine + a 5-methyltetrahydrofolate => met + a tetrahydrofolate
   catalysed by: MetH; methionine synthase; MetH (needs or is activated by Zn2+, methylcobalamin) (inhibited by met, tetrahydropteroyl mono-L-glutamate); MetE
15. L-homocysteine + glycine betaine => N,N-dimethylglycine + met
   catalysed by: glycine betaine-homocysteine methyltransferase (inhibited by choline, betaine aldehyde, N,N-dimethylglycine); betaine--homocysteine S-methyltransferase; betaine-homocysteine S-methyltransferase (needs or is activated by Zn2+ [cytoplasm]) (inhibited by N,N,N-trimethylaminomethaneboronate [cytoplasm]); Gbt
16. H2O + ATP + met => SAM + diphosphate + phosphate
   catalysed by: MetK; Sam-1; methionine adenosyltransferase (inhibited by SAM, diphosphate); methionine adenosyltransferase [cytoplasm] (needs or is activated by Mg2+ [cytoplasm], Mn2+ [cytoplasm], Co2+ [cytoplasm], ammonium [cytoplasm], K+ [cytoplasm]) (inhibited by SAM [cytoplasm], cycloleucine [cytoplasm], L-ethionine [cytoplasm], ADP [cytoplasm], phosphate [cytoplasm], triphosphate [cytoplasm], CTP [cytoplasm], GTP [cytoplasm], diphosphate [cytoplasm]); Sam1 (needs or is activated by SAM, Mg2+, K+) (inhibited by (2S)-2-aminohex-4-ynoate, SAM, (2S,4Z)-2-aminohex-4-enoate, trifluoromethionine, GTP, cycloleucine, triphosphate, diphosphate); SAMS2; MetK (needs or is activated by Mg2+, K+); Sam2; MetK (needs or is activated by Mg2+, K+) (inhibited by phosphate, L-norleucine, triphosphate, UO2+, diphosphate, adenylyl-imidodiphosphate, diimidotriphosphate, SAM, 3-(sulfanylcarbamoyl)-L-alanine)
17. S-methyl-L-methionine + L-homocysteine => H+ + 2 met
   catalysed by: MmuM; AT3g63250; selenocysteine methyltransferase / homocysteine S-methyltransferase (inhibited by met); S-methylmethionine homocysteine methyltransferase; AT3g25900 (inhibited by met); homocysteine methyltransferase (inhibited by met); AT3G22740
18. a demethylated methyl donor + SAM => a methylated methyl donor + SAH + H+

Identifier: PWY-5328
